Curated chemical-gene interactions, Comparative Toxicogenomics Database
Organism: Phalacrocorax auritus

The compound results in decreased expression of mRNA:
- ALDH1A1, LEAP2, NCOA3, POLK (PMID 30133003)

The compound results in increased expression of mRNA:
- ACSL5, CYP1A4 (PMID 30133003)

Compound: 2,4,6-tris(2,4,6-tribromophenoxy)-1,3,5-triazine (MeSH C000591795)
